Caption: Model of BSL6‐mediated interference in Bamboo mosaic virus (BaMV) replication in BSL6 transgenic plants. In wild‐type plants, BaMV‐infected cells will trigger the silencing pathway. When BaMV RNA enters the cell, replicase (Rep) is translated and bound to the 3′ untranslated region (UTR), and host factors, such as heat shock protein 90 (Hsp90) (Huang et al., ), are recruited to form the replication complex for BaMV replication. Double‐stranded RNA (dsRNA) formed during replication is cleaved into 21‐ and 22‐nucleotide BaMV small interfering RNAs (siRNAs) (Lin et al., ) by dicer‐like proteins (DCLs) and targeted back to viral RNAs for silencing BaMV RNA in infected cells. BaMV siRNAs can be amplified by RNA‐dependent RNA polymerase 6 (RDR6) to generate secondary siRNAs for further silencing, and can move into neighbouring cells as silencing signals. In satBaMV BSL6 transgenic plants, the expression of the transgene will down‐regulate the salicylic acid (SA) signalling pathway of plant innate immunity. The existing satBaMV BSL6 transcripts, transcribed from the transgene, are highly amplified and outcompete for Rep with BaMV after BaMV infection, although host Hsp90 is recruited by BaMV RNA only (Huang et al., ). In addition, BaMV secondary siRNAs are generated through the RDR6 pathway, but satBaMV siRNAs are not. Thus, satBaMV achieves preferential replication. Therefore, the highly amplified satBaMV can mediate resistance to BaMV infection in BSL6 transgenic plants.
Paper: Transgenic resistance to Bamboo mosaic virus by expression of interfering satellite RNA . Kuan‐Yu Lin, et al. Mol Plant Pathol. 2013 Sep;14(7):693-707. PMC6638707, F7
Pathway figure: Model of BSL6‐mediated interference in Bamboo mosaic virus (BaMV) replication in BSL6 transgenic plants
